A lipid-related gene of Mus musculus (LIPID MAPS Proteome Database).

GO function: 2,4-dienoyl-CoA reductase (NADPH) activity (IEA); NADPH binding (IEA)
GO process: fatty acid beta-oxidation (IEA); protein homotetramerization (IEA)
GO component: extracellular vesicular exosome (IEA); mitochondrion (IDA); nucleus (IEA)
Domains: Glucose/ribitol dehydrogenase; NAD(P)-binding domain

This is Decr1, 2,4-dienoyl CoA reductase 1, mitochondrial (Mus musculus).